ipsdienol dehydrogenase
Rhea reaction RHEA:45120

Enzyme classification: EC 1.1.1.386, ipsdienol dehydrogenase
Equation: (4R)-ipsdienol + NAD(+) = ipsdienone + NADH + H(+)
Left side:
- (4R)-ipsdienol: CHEBI:84970; formula C10H16O, charge 0; SMILES C=CC(=C)C[C@@H](O)C=C(C)C
- NAD(+) [NAD(1−)]: CHEBI:57540; formula C21H26N7O14P2, charge -1; SMILES NC(=O)c1ccc[n+]([C@@H]2O[C@H](COP(=O)([O-])OP(=O)([O-])OC[C@H]3O[C@@H](n4cnc5c(N)ncnc54)[C@H](O)[C@@H]3O)[C@@H](O)[C@H]2O)c1
Right side:
- ipsdienone: CHEBI:84966; formula C10H14O, charge 0; SMILES C=CC(=C)CC(=O)C=C(C)C
- NADH [NADH(2−)]: CHEBI:57945; formula C21H27N7O14P2, charge -2; SMILES NC(=O)C1=CN([C@@H]2O[C@H](COP(=O)([O-])OP(=O)([O-])OC[C@H]3O[C@@H](n4cnc5c(N)ncnc54)[C@H](O)[C@@H]3O)[C@@H](O)[C@H]2O)C=CC1
- H(+) [hydron]: CHEBI:15378; formula H, charge 1; SMILES [H+]
Reaction SMILES (left to right): C=CC(=C)C[C@@H](O)C=C(C)C.NC(=O)C1=CC=C[N+]([C@@H]2O[C@H](COP(=O)([O-])OP(=O)([O-])OC[C@H]3O[C@@H](N4C=NC5=C4N=CN=C5N)[C@H](O)[C@@H]3O)[C@@H](O)[C@H]2O)=C1>>C=CC(=C)CC(=O)C=C(C)C.NC(=O)C1=CN([C@@H]2O[C@H](COP(=O)([O-])OP(=O)([O-])OC[C@H]3O[C@@H](N4C=NC5=C4N=CN=C5N)[C@H](O)[C@@H]3O)[C@@H](O)[C@H]2O)C=CC1.[H+]
Status: approved, chemically balanced.
Gene Ontology function: GO:0004022 alcohol dehydrogenase (NAD+) activity
Cross-references: MetaCyc RXN-15051; KEGG R10918
Specific form of: a secondary alcohol + NAD(+) = a ketone + NADH + H(+) (RHEA:10740)

Enzymes curated in Swiss-Prot (1 proteins, 1 organisms):
- Ips pini (Pine engraver beetle): IDOLDH, Ipsdienol dehydrogenase (G5DGA8; experimental; PMID:22101251)

Literature: PMID:22101251
